RHEA:29023: L-fucose(in) + H(+)(in) = L-fucose(out) + H(+)(out)

Left side:
- L-fucose [L-fucopyranose] (inside): CHEBI:2181; formula C6H12O5, charge 0; SMILES C[C@@H]1OC(O)[C@@H](O)[C@H](O)[C@@H]1O
- H(+) [hydron] (inside): CHEBI:15378; formula H, charge 1; SMILES [H+]
Right side:
- L-fucose [L-fucopyranose] (outside): CHEBI:2181; formula C6H12O5, charge 0; SMILES C[C@@H]1OC(O)[C@@H](O)[C@H](O)[C@@H]1O
- H(+) [hydron] (outside): CHEBI:15378; formula H, charge 1; SMILES [H+]
Reaction SMILES (left to right): C[C@@H]1OC(O)[C@@H](O)[C@H](O)[C@@H]1O.[H+]>>C[C@@H]1OC(O)[C@@H](O)[C@H](O)[C@@H]1O.[H+]
Status: approved, transport across a membrane, chemically balanced.
Gene Ontology function: GO:0015535 fucose:proton symporter activity
Cross-references: EcoCyc TRANS-RXN-20; MetaCyc TRANS-RXN-20

Enzymes curated in Swiss-Prot (2 proteins, 2 organisms):
- Escherichia coli (strain K12): fucP, L-fucose-proton symporter (P11551; physiological direction right-to-left; experimental; PMID:22930818, PMID:2829831, PMID:8052131)
- Haemophilus influenzae (strain ATCC 51907 / DSM 11121 / KW20 / Rd): fucP, L-fucose-proton symporter (P44776; physiological direction right-to-left; by similarity)

Literature: PMID:20877283, PMID:2829831
